Organism: Haemophilus ducreyi (strain 35000HP / ATCC 700724)

Member: tRNA (guanine-N(7)-)-methyltransferase, gene trmB (HD_0775), UniProt Q7VN18, EC 2.1.1.33
  guanosine(46) in tRNA + S-adenosyl-L-methionine = N(7)-methylguanosine(46) in tRNA + S-adenosyl-L-homocysteine [RHEA:42708]
  Evidence for the pathway: by sequence model

Pathway: N(7)-methylguanine-tRNA biosynthesis (trna modification) in Haemophilus ducreyi (strain 35000HP / ATCC 700724).
